MNXR200275: reaction in the MetaNetX namespace

Reaction: CO2 + a 3-methyl-alk-2-enoyl-[acyl-carrier protein] = 4-carboxy-3-alkylbut-2-enoyl-[acyl-carrier protein] + H(+)
Mass and charge balanced.
Compounds:
- CO2 (MNXM13; chebi:16526), CO2, charge 0, SMILES O=C=O
- a 3-methyl-alk-2-enoyl-[acyl-carrier protein] (MNXM1562625; metacycM:3-Methyl-Alk-2-enoyl-ACP), C19H30N3O9PS*3, charge -1, SMILES [*]C/C(C)=C/C(=O)SCCNC(=O)CCNC(=O)[C@H](O)C(C)(C)COP(=O)([O-])OC[C@H](N[*])C([*])=O
- 4-carboxy-3-alkylbut-2-enoyl-[acyl-carrier protein] (MNXM1562646; metacycM:4-carboxy-3-alkylbut-2-enoyl-ACP), C20H29N3O11PS*3, charge -2, SMILES [*]C/C(=C/C(=O)SCCNC(=O)CCNC(=O)[C@H](O)C(C)(C)COP(=O)([O-])OC[C@H](N[*])C([*])=O)CC(=O)[O-]
- H(+) (MNXM1; mnx:PROTON), H, charge 1, SMILES [H+]
EC numbers: 4.1.1.ai

The same reaction in each source database:
- MetaCyc RXN-23770: 4-carboxy-3-alkylbut-2-enoyl-[acyl-carrier protein] + H+ => a 3-methyl-alk-2-enoyl-[acyl-carrier protein] + CO2
